YTHDC2: innate immunity interactions
Curated in InnateDB. Organism: Homo sapiens.

ATF2 interacts with YTHDC2 (physical association; YTHDC2 dna). chromatin immunoprecipitation assay, hepatocyte, hepatoma cell, PMID 24269672
Complex of 15 interactors (physical association). anti tag coimmunoprecipitation, epithelial cell, embryonic kidney cell line, PMID 21903422
Complex of 9 interactors (physical association). anti tag coimmunoprecipitation, epithelial cell, embryonic kidney cell line, PMID 21903422
JUN interacts with YTHDC2 (physical association; YTHDC2 dna). chromatin immunoprecipitation assay, hepatocyte, hepatoma cell, PMID 24269672
POLR2B interacts with YTHDC2 (physical association; YTHDC2 dna). chromatin immunoprecipitation assay, hepatocyte, hepatoma cell, PMID 24269672